3-hydroxyacetanilide
Rattus norvegicus, Comparative Toxicogenomics Database, MeSH C026137

3-hydroxyacetanilide results in increased secretion of protein:
- Ca3, Sod1 (PMID 24038040)

3-hydroxyacetanilide results in decreased secretion of protein:
- Hamp (PMID 24038040)
